SynGO synapse annotation of Dlgap3
Organism: Mus musculus
Type: Gene Ontology causal activity model
Rationale: Fig 3 Altered cortico-striatal synaptic transmission in Sapap3-mutant Literal "We found that field excitatory postsynaptic potentials (fEPSPs) were significantly reduced in Sapap3 KO mice compared with wild-type litter mates (Fig. 3b).We next evaluated NMDAR-dependent responses by recording in the presence of an AMPAR antagonist (NBQX) and the NMDAR cofactor glycine, in the absence of magnesium. Surprisingly, in contrast to the reduction we observed in the total fEPSP amplitude, which is dominated by AMPAR transmission under these conditions, the NMDAR-dependent fEPSPs were elevated in Sapap3 KO mice (Fig. 3d, e). These findings indicate a differential effect of Sapap3 deletion on extracellular field potentials that are dependent on AMPAR and NMDAR activity." Fig 4 Altered NMDAR composition of the PSD in striatum Literal: "the level of NR1, the obligatory subunit of the NMDAR, was significantly increased (Fig. 4a, b). 8/11/2017 Pim - Fig.4 is essential and supports the structural role of SAPAP3 in the PSD: "We next examined whether deletion of SAPAP3 affects PSD ultrastructure at cortico-striatal synapses using electron microscopic (EM) analysis to measure the length and thickness of the PSD in the striatum (Fig. 4c, d). We found no significant difference in length of the PSD between SAPAP3-/- and wildtype mice (Fig. 4e). The PSD is reported to exhibit a laminar organization: NMDARs, scaffolding proteins, and signaling proteins reside in the electron-dense layer near the synaptic membrane, while proteins linked to trafficking and the actin cytoskeleton reside in the filamentous fringe towards the cytoplasm32. Accordingly, we independently measured the thickness of the "dense layer" and the fringe "light layer". We found a small but significant reduction in thickness of the dense layer but not the light layer (Fig. 4f, g) of the PSD in striatal synapses in SAPAP3-/- mice, suggesting a subtle defect in the structure of the postsynaptic complex. This finding is consistent with the proposed role of SAPAP3 as a postsynaptic scaffolding protein at excitatory synapses12,17.. Experimental description: All the experiments were done in SAPAP3 KO mice Literal" Sapap3-knockout mice were generated by homologous recombination in R1 embryonic stem cells using standard procedures"
Gene products: Dlgap3

Annotated activities:
1. activity of Dlgap3 [cell fractionation, electron microscopy, field potential recording, knockout, qualitative western immunoblotting: PMID 17713528]
   part of: modification of postsynaptic structure (occurs in glutamatergic synapse (part of striatum)) [PMID 17713528]